CMP-3-deoxy-D-manno-octulosonate biosynthesis in Methylobacterium sp. (strain 4-46)

Class: Nucleotide-sugar biosynthesis

Sub-pathway: CMP-3-deoxy-D-manno-octulosonate from 3-deoxy-D-manno-octulosonate and CTP
Step 1 of 1: 3-deoxy-manno-octulosonate cytidylyltransferase, gene kdsB (M446_1619), UniProt B0UNK9, EC 2.7.7.38
  3-deoxy-alpha-D-manno-oct-2-ulosonate + CTP = CMP-3-deoxy-beta-D-manno-octulosonate + diphosphate [RHEA:23448]
  Location: Cytoplasm
  Function: Activates KDO (a required 8-carbon sugar) for incorporation into bacterial lipopolysaccharide in Gram-negative bacteria.
  Evidence for the pathway: by sequence model
